A pathway in Rattus norvegicus.

Steps of the pathway:
- [Glycolysis] leads to Pyruvate (dashed line)
- Pyruvate -- (Dld, Pdha2, Pdhx, Dlat, Pdhb, Pdha1)
- Pyruvate -- Pc
- Pc leads to Oxaloacetate
- Oxaloacetate -- Acetyl-CoA
- Oxaloacetate -- Mor1 (Mdh2)
- Acetyl-CoA -- Cs
- Cs leads to Citrate
- Citrate leads to [Fatty Acid Synthesis]
- Citrate -- Aco2
- Aco2 leads to Citrate
- Aco2 leads to Isocitrate
- Isocitrate -- Aco2
- Isocitrate -- (Idh3g, Idh3B, Idh3a, Idh2)
- (Idh3g, Idh3B, Idh3a, Idh2) leads to Isocitrate
- (Idh3g, Idh3B, Idh3a, Idh2) leads to alpha-Ketogluterate
- (Idh3g, Idh3B, Idh3a, Idh2) -- alpha-Ketogluterate
- alpha-Ketogluterate <-> Succinyl-CoA
- Succinyl-CoA leads to Succinate
- Succinate leads to Fumarate
- Fumarate leads to Malate
- Malate -- Malate
- Malate leads to Fumarate
- Mor1 (Mdh2) leads to Oxaloacetate
- Mor1 (Mdh2) leads to Malate
- Mor1 (Mdh2) -- Malate
- Pdhx leads to Acetyl-CoA
- [Degradation of Fatty Acids Containing an Even Number of Carbons] leads to Acetyl-CoA
- Mdh1 leads to Oxaloacetate
- Mdh1 -- Oxaloacetate
- Mdh1 leads to Malate
- Mdh1 -- Malate
- Oxaloacetate leads to [Gluconeogenesis]
- Sdhd leads to [Electron Transport Chain] (dashed line)
- [Degradation of Fatty Acids Containing an Odd Number of Carbons] leads to Succinyl-CoA

Also drawn, without a connecting line: Fh1; Sdha; Sdhb; Sdhc; Ogdh; Mllt4 (Afdn); Dld; Suclg1; Suclg2; Sucla2

Gene products (28): Sdhd, Ogdh, Dld, Sdhc, Pdha2, Aco2, Pdk3, Sdhb, Pdhx, Pc, Mdh1, Dlat, Cs, Pdhb, Sdha, Mdh2, Suclg2, Suclg1, Afdn, Idh3g, Sucla2, Pdha1, Pdk4, Fh, Idh3b, Pdk2, Idh3a, Idh2

Small molecules: Isocitrate (CHEBI:30887), Oxaloacetate (CHEBI:30744), Acetyl-CoA (CHEBI:15351), Fumarate (CHEBI:18012), Malate (CHEBI:30797), alpha-Ketogluterate (CHEBI:30915), Succinate (CHEBI:15741), Pyruvate (CHEBI:32816), Succinyl-CoA (CHEBI:15380), Citrate (CHEBI:30769)

This is the pathway: TCA cycle
Rattus norvegicus pathway, WikiPathways WP347
Classified as: citric acid cycle pathway

Proteins catalyzing the reactions in the TCA cycle, with links to related pathways.

Linked pathways: Degradation of Fatty Acids Containing an Even Number of Carbons; Degradation of Fatty Acids Containing an Odd Number of Carbons; Gluconeogenesis; Glycolysis; Fatty Acid Synthesis; Electron Transport Chain
Diagram labels: Cytosol; Mitochondrion
Notes on components:
- Aco2: Homologous to SwissProt ID: Q99KI0
- Pdk3: Homologous to SwissProt ID: Q922H2
- Mdh1: Homologous to SwissProt ID: MDHC MOUSE
- Dlat: Homologous to SwissProt ID: Q91ZB1
- Cs: Homologous to SwissProt ID: Q9CZU6
- Sdha: Homologous to SwissProt ID: Q9Z1Z4
- Suclg2: Homologous to SwissProt ID: Q9Z2I8